Text mining of the figure suggests these Homo sapiens genes: TNF, TDO2, AHR

Caption: IDO/TDO2 transcription activation and kynurenine-mediated immunosuppression pathway. External signals such as TNF-α and TGF-β enhance the synergistic induction of IDO/TDO2 gene transcription via JAK-STAT1 and IRF-1 pathways. Subsequent protein synthesis promotes kynurenine (Kyn) production, which activates the aryl hydrocarbon receptor (AhR), leading to immunosuppression and immune tolerance
Paper: IDO family: the metabolic crossroads connecting immunity, nerves and tumors. Xijie Wang, et al. J Transl Med. 2026;24(NA). PMC12924541, F3
Pathway figure: IDO/TDO2 transcription activation and kynurenine-mediated immunosuppression pathway
